iCBG21FR (BioModels MODEL2102050001): G cgb00430
Organism: Corynebacterium glutamicum ATCC 13032
7 reactions and 11 genes.

1. 4-aminobutyrate transaminase (ABTA), EC 2.6.1.19
   2-Oxoglutarate + 4-Aminobutanoate => L-Glutamate + Succinic semialdehyde  (cytosol)
   Genes: lcl_NC_006958_1_prot_WP_011013682_1_467 or lcl_NC_006958_1_prot_WP_011015122_1_2318

2. Acetylornithine transaminase (ACOTA), EC 2.6.1.11
   2-Oxoglutarate + N2-Acetyl-L-ornithine <=> L-Glutamate + N-Acetyl-L-glutamate 5-semialdehyde  (cytosol)
   Genes: lcl_NC_006958_1_prot_WP_011014334_1_1358 or lcl_NC_006958_1_prot_WP_011015122_1_2318

3. Acetate kinase (ACKr), EC 2.7.2.15, 2.7.2.1
   ATP + Acetate <=> ADP + Acetyl phosphate  (cytosol)
   Genes: lcl_NC_006958_1_prot_WP_003853648_1_2634 or lcl_NC_006958_1_prot_WP_003862874_1_2627

4. Phosphotransacetylase (PTAr), EC 2.3.1.8
   Acetyl-CoA + Phosphate <=> CoA + Acetyl phosphate  (cytosol)
   Genes: lcl_NC_006958_1_prot_WP_011015350_1_2628

5. Phosphate acetyltransferase (PTA2), EC 2.3.1.8, 2.3.1.222
   Propanoyl-CoA + Phosphate => Propanoyl phosphate + CoA  (cytosol)
   Genes: lcl_NC_006958_1_prot_WP_011015350_1_2628

6. Putrescine transport via ABC system (periplasm) (PTRCabcpp), EC 3.6.3.31
   ATP [cytosol] + H2O [cytosol] + Putrescine [periplasm] => Putrescine [cytosol] + Phosphate [cytosol] + H+ [cytosol] + ADP [cytosol]
   Genes: lcl_NC_006958_1_prot_WP_011013479_1_216 or lcl_NC_006958_1_prot_WP_011013642_1_414 or lcl_NC_006958_1_prot_WP_011014540_1_1639 or lcl_NC_006958_1_prot_WP_011265910_1_2133 or (lcl_NC_006958_1_prot_WP_011013642_1_414 and lcl_NC_006958_1_prot_WP_011013644_1_416) or (lcl_NC_006958_1_prot_WP_011014540_1_1639 and lcl_NC_006958_1_prot_WP_011015122_1_2318)

7. Putrescine Transaminase (PTRCTA), EC 2.6.1.29, 2.6.1.82
   2-Oxoglutarate + Putrescine => L-Glutamate + 4-Aminobutanal  (cytosol)
   Genes: lcl_NC_006958_1_prot_WP_011015122_1_2318

Genes: lcl_NC_006958_1_prot_WP_011013682_1_467, lcl_NC_006958_1_prot_WP_011015122_1_2318, lcl_NC_006958_1_prot_WP_003853648_1_2634, lcl_NC_006958_1_prot_WP_003862874_1_2627, lcl_NC_006958_1_prot_WP_011014334_1_1358, lcl_NC_006958_1_prot_WP_011015350_1_2628, lcl_NC_006958_1_prot_WP_011013479_1_216, lcl_NC_006958_1_prot_WP_011013642_1_414, lcl_NC_006958_1_prot_WP_011014540_1_1639, lcl_NC_006958_1_prot_WP_011265910_1_2133, lcl_NC_006958_1_prot_WP_011013644_1_416